RutR - Burkholderia
Burkholderia, RegPrecise 3

Biological process: Pyrimidine utilization
Effector: Uracil
Regulator family: TetR
Regulator type: Transcription factor
Regulation mode: repressor (activator)
Genomes: Burkholderia mallei ATCC 23344 (1 genes); Burkholderia xenovorans LB400 (6 genes); Burkholderia vietnamiensis G4 (6 genes); Burkholderia pseudomallei K96243 (1 genes); Burkholderia cepacia AMMD (6 genes); Burkholderia phymatum STM815 (6 genes); Burkholderia sp. 383 (6 genes)
Most common sites: ACCTGTCCAATCGGACAGGA, TCCTGTCCGATTGGACAGGT, TCCTGTCCGAATGGTCAGGT, ACCTGTCCAACTGGACAGGA, TCCTGTCCAGTTGGACAGGT, ACCTGTCCATTCGGACAGGA

Regulated gene orthologs, most conserved first:
- rutR (Transcriptional regulator RutR of pyrimidine catabolism, TetR family): 7 of 7 genomes (BMAA1492, Bxe_A1426, Bcep1808_5508, BPSS0273, Bamb_5968, Bphy_1537, Bcep18194_C6653)
- pydC (Beta-ureidopropionase (EC 3.5.1.6)): 5 of 7 genomes (Bxe_A1427, Bcep1808_5509, Bamb_5967, Bphy_1536, Bcep18194_C6654)
- pydX (Pyridine nucleotide-disulphide oxidoreductase associated with reductive pyrimidine catabolism): 5 of 7 genomes (Bxe_A1428, Bcep1808_5510, Bamb_5966, Bphy_1535, Bcep18194_C6655)
- pydA (Dihydropyrimidine dehydrogenase [NADP+] (EC 1.3.1.2); Dihydroorotate dehydrogenase (EC 1.3.3.1)): 5 of 7 genomes (Bxe_A1429, Bcep1808_5511, Bamb_5965, Bphy_1534, Bcep18194_C6656)
- pydP (Pyrimidine permease in reductive pathway): 5 of 7 genomes (Bxe_A1430, Bcep1808_5512, Bamb_5964, Bphy_1533, Bcep18194_C6657)
- pydB (Dihydropyrimidinase (EC 3.5.2.2)): 5 of 7 genomes (Bxe_A1431, Bcep1808_5513, Bamb_5963, Bphy_1532, Bcep18194_C6658)
